# 4-oxalomesaconate tautomerase
KEGG ortholog K16514
Symbol: galD
EC: 5.3.2.8

Reactions catalysed
(1E)-4-Oxobut-1-ene-1,2,4-tricarboxylate <=> (1E,3E)-4-Hydroxybuta-1,3-diene-1,2,4-tricarboxylate (R07839)

Pathways
Benzoate degradation (map00362)
Metabolic pathways (map01100)
Microbial metabolism in diverse environments (map01120)

Functional classification
Enzymes > 5. Isomerases > 5.3  Intramolecular oxidoreductases > 5.3.2  Interconverting keto- and enol-groups > 5.3.2.8  4-oxalomesaconate tautomerase

Cross-references
COG: COG2828

References
Nogales J et al. Unravelling the gallic acid degradation pathway in bacteria: the gal cluster from Pseudomonas putida. Mol Microbiol 79:359-74 (2011) doi:10.1111/j.1365-2958.2010.07448.x
